protocatechuate degradation I (meta-cleavage pathway)

Source: MetaCyc pathway diagram

Identifier: P184-PWY

Processes:
1. protocatechuate + O2 => HCMS + H+
   catalysed by: protocatechuate 4,5-dioxygenase (LigA, LigB); PMD (protocatechuate 4,5-dioxygenase α subunit, protocatechuate 4,5-dioxygenase β subunit) (needs or is activated by Fe2+) (inhibited by Ni2+, Mn2+, Co2+)
2. HCMS => 2-hydroxy-4-carboxymuconate semialdehyde hemiacetal
3. 2-hydroxy-4-carboxymuconate semialdehyde hemiacetal + NADP+ => NADPH + H+ + 2-pyrone-4,6-dicarboxylate
   catalysed by: ProD (inhibited by iodoacetate, N-ethylmaleimide, p-chloromercuribenzoate, Hg2+); LigC (inhibited by 5,5'-dithio-bis-2-nitrobenzoate, p-chloromercuribenzoate, Hg2+)
4. 2-pyrone-4,6-dicarboxylate + H2O <=> (1E)-4-oxobut-1-ene-1,2,4-tricarboxylate + H+
   catalysed by: 2-pyrone-4,6-dicarboxylate hydrolase; ProL (inhibited by Cu2+, Mn2+, Hg2+, Co2+, Zn2+, p-chloromercuribenzoate); PmdD (inhibited by Zn2+, Cu2+, Mn2+, Co2+); LigI (inhibited by N-ethylmaleimide, 5,5'-dithio-bis-2-nitrobenzoate, Zn2+)
5. (1E)-4-oxobut-1-ene-1,2,4-tricarboxylate => (1E,3E)-4-hydroxybuta-1,3-diene-1,2,4-tricarboxylate
   catalysed by: GalD
6. H2O + (1E,3E)-4-hydroxybuta-1,3-diene-1,2,4-tricarboxylate <=> 2-hydroxy-4-oxobutane-1,2,4-tricarboxylate
   catalysed by: PmdE; ProH (inhibited by p-chloromercuribenzoate, copper sulfate, Hg2+, Zn2+); GalB; LigJ (needs or is activated by cys) (inhibited by Hg2+)
7. 2-hydroxy-4-oxobutane-1,2,4-tricarboxylate <=> pyruvate + oxaloacetate
   catalysed by: ProA (needs or is activated by Mg2+) (inhibited by oxaloacetate, Hg2+, p-chloromercuribenzoate); LigK (needs or is activated by Mg2+) (inhibited by Hg2+, N-ethylmaleimide, oxaloacetate); GalC (needs or is activated by Mg2+, Mn2+) (inhibited by oxaloacetate); PmdF
8. oxaloacetate + H+ => pyruvate + CO2
   catalysed by: ProA; MaeE; Eda; NAD+-dependent malic enzyme, mitochondrial; LigK
